diisononyl phthalate (part 8 of 8)
Mus musculus, Comparative Toxicogenomics Database, MeSH C012125

- diisononyl phthalate results in decreased estrous cycle, in Ovary (PMID 30649530)
- [diisononyl phthalate co-treated with Diethylhexyl Phthalate co-treated with Dibutyl Phthalate] results in increased fat cell differentiation, in Gonads (PMID 29991372)
- diisononyl phthalate results in decreased female pregnancy, in Genitalia, Female (PMID 36929940)
- [Diethylhexyl Phthalate co-treated with diisononyl phthalate co-treated with diisobutyl phthalate co-treated with Dibutyl Phthalate co-treated with diethyl phthalate co-treated with butylbenzyl phthalate] results in decreased fertilization, in Epididymis, Spermatozoa (PMID 33711355)
- [Diethylhexyl Phthalate co-treated with Dibutyl Phthalate co-treated with diethyl phthalate co-treated with diisobutyl phthalate co-treated with butylbenzyl phthalate co-treated with diisononyl phthalate] results in decreased germ cell development, in Germ Cells (PMID 30802670)
- diisononyl phthalate promotes the reaction [Fluorescein-5-isothiocyanate results in increased IgE immunoglobulin complex, circulating], in Serum (PMID 27863430)
- pyrrolidine dithiocarbamic acid inhibits the reaction [diisononyl phthalate promotes the reaction [Fluorescein-5-isothiocyanate results in increased IgE immunoglobulin complex, circulating]], in Serum (PMID 27863430)
- 2-(1,3-dimethyl-2,6-dioxo-1,2,3,6-tetrahydro-7H-purin-7-yl)-N-(4-isopropylphenyl)acetamide inhibits the reaction [diisononyl phthalate promotes the reaction [Fluorescein-5-isothiocyanate results in increased IgG immunoglobulin complex, circulating]], in Serum (PMID 28240277)
- diisononyl phthalate promotes the reaction [Fluorescein-5-isothiocyanate results in increased IgG immunoglobulin complex, circulating], in Serum (PMID 28240277)
- [Formaldehyde co-treated with diisononyl phthalate] promotes the reaction [OVAL protein results in increased immunoglobulin production involved in immunoglobulin-mediated immune response], in Serum (PMID 29758289)
- 2-(1,3-dimethyl-2,6-dioxo-1,2,3,6-tetrahydro-7H-purin-7-yl)-N-(4-isopropylphenyl)acetamide inhibits the reaction [diisononyl phthalate promotes the reaction [Fluorescein-5-isothiocyanate results in increased leukocyte migration involved in inflammatory response]], in Skin (PMID 28240277)
- dehydroxymethylepoxyquinomicin inhibits the reaction [[Formaldehyde co-treated with diisononyl phthalate] promotes the reaction [OVAL protein results in increased leukocyte migration involved in inflammatory response]], in Lung, Leukocytes, Lymphocytes, Neutrophils (PMID 29758289)
- diisononyl phthalate promotes the reaction [Fluorescein-5-isothiocyanate results in increased leukocyte migration involved in inflammatory response], in Skin (PMID 28240277)
- diisononyl phthalate promotes the reaction [Fluorescein-5-isothiocyanate results in increased leukocyte migration involved in inflammatory response], in Ear (PMID 27863430)
- [Formaldehyde co-treated with diisononyl phthalate] promotes the reaction [OVAL protein results in increased leukocyte migration involved in inflammatory response], in Lung, Leukocytes, Lymphocytes, Neutrophils (PMID 29758289)
- pyrrolidine dithiocarbamic acid inhibits the reaction [diisononyl phthalate promotes the reaction [Fluorescein-5-isothiocyanate results in increased leukocyte migration involved in inflammatory response]], in Ear (PMID 27863430)
- 2-chloro-5-nitrobenzanilide inhibits the reaction [diisononyl phthalate results in increased lipid droplet formation], in 3T3-L1 Cells (PMID 31546122)
- diisononyl phthalate results in increased lipid droplet formation, in 3T3-L1 Cells (PMID 31546122)
- [bisphenol A co-treated with Diethylhexyl Phthalate co-treated with Dibutyl Phthalate co-treated with butylbenzyl phthalate co-treated with diethyl phthalate co-treated with di-n-octyl phthalate co-treated with diisodecyl phthalate co-treated with diisononyl phthalate] results in increased lipid import into cell, in Liver (PMID 35739755)
- diisononyl phthalate results in increased lipid import into cell, in 3T3-L1 Cells (PMID 37927243)
- [diethyl phthalate co-treated with Diethylhexyl Phthalate co-treated with diisononyl phthalate co-treated with Dibutyl Phthalate co-treated with diisobutyl phthalate co-treated with butylbenzyl phthalate] results in increased macrophage chemotaxis, in Uterus, Macrophages (PMID 40323316)
- [Diethylhexyl Phthalate co-treated with Dibutyl Phthalate co-treated with diethyl phthalate co-treated with diisobutyl phthalate co-treated with butylbenzyl phthalate co-treated with diisononyl phthalate] affects male gonad development, in Testis (PMID 30802670)
- 2-(1,3-dimethyl-2,6-dioxo-1,2,3,6-tetrahydro-7H-purin-7-yl)-N-(4-isopropylphenyl)acetamide inhibits the reaction [diisononyl phthalate promotes the reaction [[Fluorescein-5-isothiocyanate results in increased expression of TPSAB1 protein] which results in increased mast cell degranulation]], in Mast Cells (PMID 28240277)
- 2-(1,3-dimethyl-2,6-dioxo-1,2,3,6-tetrahydro-7H-purin-7-yl)-N-(4-isopropylphenyl)acetamide inhibits the reaction [diisononyl phthalate promotes the reaction [Fluorescein-5-isothiocyanate results in increased mast cell degranulation]], in Mast Cells (PMID 28240277)
- diisononyl phthalate promotes the reaction [[Fluorescein-5-isothiocyanate results in increased expression of TPSAB1 protein] which results in increased mast cell degranulation], in Mast Cells (PMID 28240277)
- diisononyl phthalate promotes the reaction [Fluorescein-5-isothiocyanate results in increased mast cell degranulation], in Mast Cells (PMID 28240277)
- [Formaldehyde co-treated with diisononyl phthalate] promotes the reaction [OVAL protein results in increased mast cell degranulation], in Lung, Mast Cells (PMID 29758289)
- diisononyl phthalate promotes the reaction [[Fluorescein-5-isothiocyanate results in increased mast cell proliferation] which results in increased mast cell granule], in Ear (PMID 27863430)
- pyrrolidine dithiocarbamic acid inhibits the reaction [diisononyl phthalate promotes the reaction [[Fluorescein-5-isothiocyanate results in increased mast cell proliferation] which results in increased mast cell granule]], in Ear (PMID 27863430)
- diisononyl phthalate results in decreased maternal process involved in female pregnancy, in Ovary (PMID 30649530)
- diisononyl phthalate results in decreased mating, in Ovary (PMID 30649530)
- diisononyl phthalate results in increased negative regulation of angiogenesis, in Uterus (PMID 37482143)
- [bisphenol A co-treated with Diethylhexyl Phthalate co-treated with Dibutyl Phthalate co-treated with butylbenzyl phthalate co-treated with diethyl phthalate co-treated with di-n-octyl phthalate co-treated with diisodecyl phthalate co-treated with diisononyl phthalate] results in increased negative regulation of cell population proliferation, in Liver, Hepatocytes (PMID 35739755)
- [diethyl phthalate co-treated with Dibutyl Phthalate co-treated with Diethylhexyl Phthalate co-treated with butylbenzyl phthalate co-treated with diisobutyl phthalate co-treated with diisononyl phthalate] results in increased negative regulation of estradiol secretion, in Blood, Serum (PMID 37839492)
- [diisononyl phthalate co-treated with Diethylhexyl Phthalate] results in increased negative regulation of fatty acid oxidation, in Liver (PMID 33391822)
- diisononyl phthalate results in increased negative regulation of fertilization, in Ovary (PMID 30649530)
- diisononyl phthalate results in increased negative regulation of luteinizing hormone secretion, in Blood, Serum (PMID 37812459)
- [diethyl phthalate co-treated with Dibutyl Phthalate co-treated with Diethylhexyl Phthalate co-treated with butylbenzyl phthalate co-treated with diisobutyl phthalate co-treated with diisononyl phthalate] results in increased negative regulation of testosterone secretion, in Blood, Serum (PMID 37839492)
- [diethyl phthalate co-treated with Dibutyl Phthalate co-treated with diisobutyl phthalate co-treated with Diethylhexyl Phthalate co-treated with butylbenzyl phthalate co-treated with diisononyl phthalate] results in increased negative regulation of testosterone secretion, in Blood, Serum (PMID 39947446)
- 2-(1,3-dimethyl-2,6-dioxo-1,2,3,6-tetrahydro-7H-purin-7-yl)-N-(4-isopropylphenyl)acetamide inhibits the reaction [diisononyl phthalate promotes the reaction [Fluorescein-5-isothiocyanate affects neutrophil homeostasis]], in Blood (PMID 28240277)
- diisononyl phthalate promotes the reaction [Fluorescein-5-isothiocyanate affects neutrophil homeostasis], in Blood (PMID 28240277)
- [diethyl phthalate co-treated with Diethylhexyl Phthalate co-treated with Dibutyl Phthalate co-treated with diisononyl phthalate co-treated with diisobutyl phthalate co-treated with butylbenzyl phthalate] results in decreased oocyte development, in Ovarian Follicle (PMID 28013214)
- [Diethylhexyl Phthalate co-treated with diethyl phthalate co-treated with Dibutyl Phthalate co-treated with butylbenzyl phthalate co-treated with diisononyl phthalate co-treated with diisobutyl phthalate] affects ovarian follicle development, in Ovarian Follicle (PMID 34597818)
- [diethyl phthalate co-treated with Diethylhexyl Phthalate co-treated with Dibutyl Phthalate co-treated with diisononyl phthalate co-treated with diisobutyl phthalate co-treated with butylbenzyl phthalate] inhibits the reaction [CGA protein results in increased ovulation], in Ovarian Follicle (PMID 33316053)
- [Diethylhexyl Phthalate co-treated with diisononyl phthalate co-treated with diisobutyl phthalate co-treated with Dibutyl Phthalate co-treated with diethyl phthalate co-treated with butylbenzyl phthalate] results in increased peptidyl-tyrosine phosphorylation, in Epididymis, Spermatozoa (PMID 33711355)
- diisononyl phthalate affects placenta development, in Uterus, Placenta (PMID 37482143)
- [bisphenol A co-treated with Diethylhexyl Phthalate co-treated with Dibutyl Phthalate co-treated with butylbenzyl phthalate co-treated with diethyl phthalate co-treated with di-n-octyl phthalate co-treated with diisodecyl phthalate co-treated with diisononyl phthalate] results in increased positive regulation of apoptotic process, in Liver (PMID 35739755)
- [bisphenol A co-treated with Diethylhexyl Phthalate co-treated with diethyl phthalate co-treated with diisononyl phthalate co-treated with di-n-octyl phthalate co-treated with Dibutyl Phthalate co-treated with butylbenzyl phthalate co-treated with diisodecyl phthalate] results in increased positive regulation of apoptotic process, in Testis (PMID 37364641)
- [diethyl phthalate co-treated with Diethylhexyl Phthalate co-treated with diisononyl phthalate co-treated with Dibutyl Phthalate co-treated with diisobutyl phthalate co-treated with butylbenzyl phthalate] results in increased positive regulation of apoptotic process, in Ovary (PMID 33511402)
- diisononyl phthalate promotes the reaction [Dexamethasone results in increased positive regulation of blood pressure], in Tail (PMID 30940551)
- diisononyl phthalate results in increased positive regulation of blood pressure, in Tail (PMID 30940551)
- Enalapril inhibits the reaction [diisononyl phthalate promotes the reaction [Dexamethasone results in increased positive regulation of blood pressure]], in Tail (PMID 30940551)
- [bisphenol A co-treated with Diethylhexyl Phthalate co-treated with Dibutyl Phthalate co-treated with butylbenzyl phthalate co-treated with diethyl phthalate co-treated with di-n-octyl phthalate co-treated with diisodecyl phthalate co-treated with diisononyl phthalate] results in increased positive regulation of connective tissue replacement involved in inflammatory response wound healing, in Liver (PMID 35739755)
- [diethyl phthalate co-treated with Diethylhexyl Phthalate co-treated with diisononyl phthalate co-treated with Dibutyl Phthalate co-treated with diisobutyl phthalate co-treated with butylbenzyl phthalate] results in increased positive regulation of cytokine production involved in inflammatory response, in Uterus (PMID 40323316)
- [diethyl phthalate co-treated with Diethylhexyl Phthalate co-treated with diisononyl phthalate co-treated with Dibutyl Phthalate co-treated with diisobutyl phthalate co-treated with butylbenzyl phthalate] results in increased positive regulation of epithelial cell proliferation, in Endometrium, Epithelial Cells (PMID 40323316)
- [bisphenol A co-treated with Diethylhexyl Phthalate co-treated with diethyl phthalate co-treated with diisononyl phthalate co-treated with di-n-octyl phthalate co-treated with Dibutyl Phthalate co-treated with butylbenzyl phthalate co-treated with diisodecyl phthalate] results in increased positive regulation of estradiol secretion, in Blood, Serum (PMID 37364641)
- [diisononyl phthalate results in increased positive regulation of estradiol secretion] which results in increased abundance of Estradiol, in Serum (PMID 34453847)
- diisononyl phthalate results in increased positive regulation of fat cell differentiation, in 3T3-L1 Cells (PMID 31546122)
- PPARG protein promotes the reaction [diisononyl phthalate results in increased positive regulation of fat cell differentiation], in 3T3-L1 Cells (PMID 31546122)
- [bisphenol A co-treated with Diethylhexyl Phthalate co-treated with diethyl phthalate co-treated with diisononyl phthalate co-treated with di-n-octyl phthalate co-treated with Dibutyl Phthalate co-treated with butylbenzyl phthalate co-treated with diisodecyl phthalate] results in increased positive regulation of follicle-stimulating hormone secretion, in Blood, Serum (PMID 37364641)
- [Dexamethasone co-treated with diisononyl phthalate] results in increased positive regulation of heart rate, in Tail (PMID 30940551)
- diisononyl phthalate results in increased positive regulation of heart rate, in Tail (PMID 30940551)
- Enalapril inhibits the reaction [[Dexamethasone co-treated with diisononyl phthalate] results in increased positive regulation of heart rate], in Tail (PMID 30940551)
- diisononyl phthalate results in increased positive regulation of lipid storage, in 3T3-L1 Cells (PMID 29410257)
- [diethyl phthalate co-treated with Dibutyl Phthalate co-treated with diisobutyl phthalate co-treated with Diethylhexyl Phthalate co-treated with butylbenzyl phthalate co-treated with diisononyl phthalate] results in increased positive regulation of mast cell differentiation, in Adipose Tissue, Brown, Mast Cells (PMID 37021957)
- [diethyl phthalate co-treated with Diethylhexyl Phthalate co-treated with Dibutyl Phthalate co-treated with diisononyl phthalate co-treated with diisobutyl phthalate co-treated with butylbenzyl phthalate] inhibits the reaction [[CGA protein results in increased positive regulation of prostaglandin secretion] which results in increased secretion of Dinoprost], in Ovarian Follicle (PMID 33316053)
- [diethyl phthalate co-treated with Diethylhexyl Phthalate co-treated with Dibutyl Phthalate co-treated with diisononyl phthalate co-treated with diisobutyl phthalate co-treated with butylbenzyl phthalate] inhibits the reaction [[CGA protein results in increased positive regulation of prostaglandin secretion] which results in increased secretion of Dinoprostone], in Ovarian Follicle (PMID 33316053)
- [bisphenol A co-treated with Diethylhexyl Phthalate co-treated with Dibutyl Phthalate co-treated with butylbenzyl phthalate co-treated with diethyl phthalate co-treated with di-n-octyl phthalate co-treated with diisodecyl phthalate co-treated with diisononyl phthalate] results in increased positive regulation of response to oxidative stress, in Liver (PMID 35739755)
- [bisphenol A co-treated with Diethylhexyl Phthalate co-treated with diethyl phthalate co-treated with diisononyl phthalate co-treated with di-n-octyl phthalate co-treated with Dibutyl Phthalate co-treated with butylbenzyl phthalate co-treated with diisodecyl phthalate] results in increased positive regulation of testosterone secretion, in Blood, Serum (PMID 37364641)
- [Formaldehyde co-treated with diisononyl phthalate] promotes the reaction [OVAL protein results in increased positive regulation of T-helper 17 type immune response], in Lung, Th17 Cells (PMID 29758289)
- [Formaldehyde co-treated with diisononyl phthalate] promotes the reaction [OVAL protein results in increased positive regulation of T-helper 2 cell cytokine production], in Serum, Th2 Cells (PMID 29758289)
- [Diethylhexyl Phthalate co-treated with diethyl phthalate co-treated with Dibutyl Phthalate co-treated with butylbenzyl phthalate co-treated with diisononyl phthalate co-treated with diisobutyl phthalate] affects progesterone metabolic process, in Serum (PMID 34597818)
- [[Diethylhexyl Phthalate co-treated with diethyl phthalate co-treated with Dibutyl Phthalate co-treated with butylbenzyl phthalate co-treated with diisononyl phthalate co-treated with diisobutyl phthalate] affects progesterone metabolic process] which results in decreased abundance of Progesterone, in Serum (PMID 34597818)
- [diethyl phthalate co-treated with Diethylhexyl Phthalate co-treated with Dibutyl Phthalate co-treated with diisononyl phthalate co-treated with diisobutyl phthalate co-treated with butylbenzyl phthalate] affects the reaction [[CGA protein affects progesterone secretion] which affects the secretion of Progesterone], in Ovarian Follicle (PMID 33316053)
- [Diethylhexyl Phthalate co-treated with Dibutyl Phthalate co-treated with diethyl phthalate co-treated with diisobutyl phthalate co-treated with butylbenzyl phthalate co-treated with diisononyl phthalate] results in decreased prostate gland development, in Prostate (PMID 30802670)
- [Formaldehyde co-treated with diisononyl phthalate] promotes the reaction [[OVAL protein results in increased reactive oxygen species biosynthetic process] which results in increased abundance of Reactive Oxygen Species], in Lung (PMID 29758289)
- Melatonin inhibits the reaction [[Formaldehyde co-treated with diisononyl phthalate] promotes the reaction [[OVAL protein results in increased reactive oxygen species biosynthetic process] which results in increased abundance of Reactive Oxygen Species]], in Lung (PMID 29758289)
- [diethyl phthalate co-treated with Dibutyl Phthalate co-treated with diisobutyl phthalate co-treated with Diethylhexyl Phthalate co-treated with butylbenzyl phthalate co-treated with diisononyl phthalate] affects regulation of adipose tissue development, in Adipose Tissue, White (PMID 37021957)
- [diethyl phthalate co-treated with Dibutyl Phthalate co-treated with diisobutyl phthalate co-treated with Diethylhexyl Phthalate co-treated with butylbenzyl phthalate co-treated with diisononyl phthalate] affects regulation of adipose tissue development, in Adipose Tissue, Brown (PMID 37021957)
- [diethyl phthalate co-treated with Dibutyl Phthalate co-treated with diisobutyl phthalate co-treated with Diethylhexyl Phthalate co-treated with butylbenzyl phthalate co-treated with diisononyl phthalate] affects regulation of cell diameter, in Adipose Tissue, Brown, Adipocytes (PMID 37021957)
- [diisononyl phthalate affects regulation of cholesterol metabolic process] which affects the abundance of Cholesterol, in Plasma (PMID 31577137)
- [diisononyl phthalate affects regulation of cholesterol metabolic process] which affects the abundance of Cholesterol Esters, in Liver, Plasma (PMID 33223173)
- [diethyl phthalate co-treated with Diethylhexyl Phthalate co-treated with Dibutyl Phthalate co-treated with diisobutyl phthalate co-treated with diisononyl phthalate co-treated with butylbenzyl phthalate] affects regulation of cytokine production involved in inflammatory response, in Ovary, Serum (PMID 38954831)
- diisononyl phthalate affects regulation of follicle-stimulating hormone secretion, in Blood, Serum (PMID 37812459)
- [bisphenol A co-treated with Diethylhexyl Phthalate co-treated with Dibutyl Phthalate co-treated with butylbenzyl phthalate co-treated with diethyl phthalate co-treated with di-n-octyl phthalate co-treated with diisodecyl phthalate co-treated with diisononyl phthalate] affects regulation of glucose metabolic process, in Blood, Serum (PMID 35739755)
- [bisphenol A co-treated with Diethylhexyl Phthalate co-treated with diethyl phthalate co-treated with diisononyl phthalate co-treated with di-n-octyl phthalate co-treated with Dibutyl Phthalate co-treated with butylbenzyl phthalate co-treated with diisodecyl phthalate] affects regulation of glucose metabolic process, in Blood, Serum (PMID 37364641)
- [diisononyl phthalate affects regulation of phosphatidylethanolamine metabolic process] which affects the abundance of Phosphatidylethanolamines, in Plasma (PMID 31577137)
- [diisononyl phthalate affects regulation of phosphatidylethanolamine metabolic process] which affects the abundance of Phosphatidylethanolamines, in Liver, Plasma (PMID 33223173)
- [diisononyl phthalate affects regulation of phosphatidylinositol biosynthetic process] which affects the abundance of Phosphatidylinositols, in Plasma (PMID 31577137)
- [diisononyl phthalate affects regulation of phosphatidylserine metabolic process] which affects the abundance of Phosphatidylserines, in Plasma (PMID 31577137)
- [diisononyl phthalate affects regulation of phospholipid metabolic process] which affects the abundance of bis(monoacylglyceryl)phosphate, in Liver, Plasma (PMID 33223173)
- [Diethylhexyl Phthalate co-treated with Dibutyl Phthalate co-treated with diethyl phthalate co-treated with diisobutyl phthalate co-treated with butylbenzyl phthalate co-treated with diisononyl phthalate] results in decreased seminal vesicle development, in Seminal Vesicles (PMID 30802670)
- [bisphenol A co-treated with Diethylhexyl Phthalate co-treated with diethyl phthalate co-treated with diisononyl phthalate co-treated with di-n-octyl phthalate co-treated with Dibutyl Phthalate co-treated with butylbenzyl phthalate co-treated with diisodecyl phthalate] affects seminiferous tubule development, in Testis, Seminiferous Tubules (PMID 37364641)
- [Diethylhexyl Phthalate co-treated with Dibutyl Phthalate co-treated with diethyl phthalate co-treated with diisobutyl phthalate co-treated with butylbenzyl phthalate co-treated with diisononyl phthalate] results in decreased seminiferous tubule development, in Seminiferous Tubules (PMID 30802670)
- [Diethylhexyl Phthalate co-treated with Dibutyl Phthalate co-treated with diethyl phthalate co-treated with diisobutyl phthalate co-treated with butylbenzyl phthalate co-treated with diisononyl phthalate] results in decreased spermatid development, in Spermatids (PMID 30802670)
- [bisphenol A co-treated with Diethylhexyl Phthalate co-treated with diethyl phthalate co-treated with diisononyl phthalate co-treated with di-n-octyl phthalate co-treated with Dibutyl Phthalate co-treated with butylbenzyl phthalate co-treated with diisodecyl phthalate] results in decreased spermatogenesis, in Testis, Spermatozoa (PMID 37364641)
- [Diethylhexyl Phthalate co-treated with Dibutyl Phthalate co-treated with diethyl phthalate co-treated with diisobutyl phthalate co-treated with butylbenzyl phthalate co-treated with diisononyl phthalate] results in decreased spermatogenesis, in Testis (PMID 30802670)
- [Diethylhexyl Phthalate co-treated with diisononyl phthalate co-treated with diisobutyl phthalate co-treated with Dibutyl Phthalate co-treated with diethyl phthalate co-treated with butylbenzyl phthalate] results in increased sperm capacitation, in Epididymis, Spermatozoa (PMID 33711355)
- [Diethylhexyl Phthalate co-treated with Dibutyl Phthalate co-treated with diethyl phthalate co-treated with diisobutyl phthalate co-treated with butylbenzyl phthalate co-treated with diisononyl phthalate] results in decreased sperm motility, in Epididymis (PMID 30802670)
- [Diethylhexyl Phthalate co-treated with diisononyl phthalate co-treated with diisobutyl phthalate co-treated with Dibutyl Phthalate co-treated with diethyl phthalate co-treated with butylbenzyl phthalate] results in decreased sperm motility, in Epididymis, Spermatozoa (PMID 33711355)
- [Diethylhexyl Phthalate co-treated with diethyl phthalate co-treated with Dibutyl Phthalate co-treated with butylbenzyl phthalate co-treated with diisononyl phthalate co-treated with diisobutyl phthalate] affects testosterone biosynthetic process, in Serum (PMID 34597818)
- [[Diethylhexyl Phthalate co-treated with diethyl phthalate co-treated with Dibutyl Phthalate co-treated with butylbenzyl phthalate co-treated with diisononyl phthalate co-treated with diisobutyl phthalate] affects testosterone biosynthetic process] which results in decreased abundance of Testosterone, in Serum (PMID 34597818)
- [Diethylhexyl Phthalate co-treated with Dibutyl Phthalate co-treated with diethyl phthalate co-treated with diisobutyl phthalate co-treated with butylbenzyl phthalate co-treated with diisononyl phthalate] results in decreased testosterone secretion, in Serum (PMID 30802670)
- [diethyl phthalate co-treated with Diethylhexyl Phthalate co-treated with Dibutyl Phthalate co-treated with diisononyl phthalate co-treated with diisobutyl phthalate co-treated with butylbenzyl phthalate] results in decreased testosterone secretion, in Ovarian Follicle (PMID 28013214)
- [bisphenol A co-treated with Diethylhexyl Phthalate co-treated with Dibutyl Phthalate co-treated with butylbenzyl phthalate co-treated with diethyl phthalate co-treated with di-n-octyl phthalate co-treated with diisodecyl phthalate co-treated with diisononyl phthalate] results in decreased triglyceride homeostasis, in Liver (PMID 35739755)
